Signaling pathway of necroptosis and its PTMs
The Role of Post-Translational Modifications in Necroptosis. Hao Xiao, et al. Biomolecules. 2025 Apr;15(4). PMC12024652, F1

The signaling pathway of necroptosis and its PTMs. (A) Binding of cell surface TNFR1, DR3, DR6, and their respective ligands TNF, TLA1, and APP recruits the formation of Complex I, which promotes the activation of the NF-κB and MAPK pathways, the expression of inflammatory genes, and cell survival. After Complex I is destabilized, it can form Complex II, including Complex IIa and IIb, which induce apoptosis and RIPK1-dependent apoptosis, respectively. When caspase-8 activity is inhibited, a ripoptosome can be formed in the cell, which further forms a necrosome and induces necroptosis. The PTMs of RIPK1, RIPK3, and MLKL and their corresponding modified proteins are also labeled in the figure. (B) On the left side of the figure, FAS and TRAILR1/2 bind to their respective ligands FASL and TRAIL1/2 to first form the death-inducing signaling complex (DISC), which can induce apoptosis and necroptosis when caspase-8 is inhibited. After separation from the receptor, a complex similar to Complex I can be formed in the cytoplasm as the FADDosome, which can promote the expression of the NF-κB and MAPK pathways and cell survival. On the right side of the figure, only caspase-8 inhibition is shown. When caspase-8 is not inhibited, TLR3, TLR4, and ZBP1 can also form Complex I-like complexes in the cytoplasm upon binding to their corresponding ligands, promoting cell survival. When caspase-8 is inhibited, TLR3 and TLR4 promote its autophosphorylation and the recruitment of MLKL through direct binding of TRIF to RIPK3, while ZBP1 binds to RIPK3 directly, which promotes necroptosis. Interferon (IFN) can promote necroptosis through multiple pathways

Automatic matches of the figure's words to Homo sapiens gene names (unchecked): PTMS, TNF, APP, MLKL, PELI1, SENP1, RIPK1, TRADD, FADD, RIPK3, TRAF2, SPATA2, MIB2, USP22, CYLD, ITCH, TAB2, TAB3, ZFP91, USP21, TBK1, OTULIN, PRMT5, PRMT1, TAM, ULK1, JAK1, SRC, SMYD2, PPP1R3G, HAT1, SIRT2, SIRT1, CDC37, PLK1, PPM1B, SKP2, TRIM25, RNF146
